Galactose metabolism in Shigella dysenteriae serotype 1 (strain Sd197)

Class: Carbohydrate metabolism

Member: Galactokinase, gene galK (SDY_0704), UniProt Q32IG8, EC 2.7.1.6
  alpha-D-galactose + ATP = alpha-D-galactose 1-phosphate + ADP + H(+) [RHEA:13553]
  Location: Cytoplasm
  Evidence for the pathway: by sequence model
